Pathway figure: Process of neddylation modification of proteins
Paper: Advances in Cancer Treatment by Targeting the Neddylation Pathway. Wenbin Gai, et al. Front Cell Dev Biol. 2021;9:653882. PMC8060460, FIGURE 1
Candidate Homo sapiens genes, from OCR of the figure and alias matching: UBA3, NAE1, UBE2F, MDM2, PTEN, EGFR, SMURF1, TGFBI

Caption: The process of neddylation modification of proteins.
